hsa-miR-548av-3p
Homo sapiens, miRTarBase

Content: experimentally tested microRNA to target interactions; genes are those of the organism named

Weak evidence from HITS-CLIP, PMID 19536157 (5):
- ELF5 (E74 like ETS transcription factor 5)
- KANSL1 (KAT8 regulatory NSL complex subunit 1)
- MACROH2A1 (macroH2A.1 histone)
- PGD (phosphogluconate dehydrogenase)
- SKA2 (spindle and kinetochore associated complex subunit 2)

Weak evidence from HITS-CLIP, PMID 21572407 (1):
- MRPS10 (mitochondrial ribosomal protein S10)

Weak evidence from HITS-CLIP, PMID 23313552 (8):
- USP37 (ubiquitin specific peptidase 37)
- ITPRIPL2 (ITPRIP like 2)
- INSIG1 (insulin induced gene 1)
- HEXIM1 (HEXIM P-TEFb complex subunit 1)
- ZBTB25 (zinc finger and BTB domain containing 25)
- SMAD2 (SMAD family member 2)
- SETD1A (SET domain containing 1A, histone lysine methyltransferase)
- TLCD5 (TLC domain containing 5)

Weak evidence from HITS-CLIP, PMID 23824327 (13):
SEC14L4, ZNF573, SPATS2L, CRLS1, ZNF566, PTEN, SIKE1, ZNF48, FKBP9, NIPAL1, SLC35A3, SP9, FFAR4

Weak evidence from HITS-CLIP, PMID 24906430 (3):
- CYLC2 (cylicin 2)
- DNAL1 (dynein axonemal light chain 1)
- PDYN (prodynorphin)

Weak evidence from HITS-CLIP, PMID 27418678 (2):
CCAR1, MAPKAPK5

Weak evidence from PAR-CLIP, HITS-CLIP, PMID 21572407 (1):
- SPRY1 (sprouty RTK signaling antagonist 1)

Weak evidence from PAR-CLIP, PMID 20371350 (6):
FEN1, FOXO3, GNA13, KHSRP, KIF5B, TMEM135

Weak evidence from PAR-CLIP, PMID 21572407 (16):
ARF1, ASXL2, CDC50A, DNAJB14, E2F3, GPC4, GTF2E2, HNRNPU, HOXA9, LCOR, NUMB, NUTF2, PPP2CA, ZCCHC2, ZNF598, ZNF639

Weak evidence from PAR-CLIP, PMID 22012620 (8):
- ADSS2 (adenylosuccinate synthase 2)
- ELL2 (elongation factor for RNA polymerase II 2)
- NLN (neurolysin)
- RAG1 (recombination activating 1)
- SGO1 (shugoshin 1)
- SMARCAD1 (SNF2 related chromatin remodeling ATPase with DExD box 1)
- TAF1D (TATA-box binding protein associated factor, RNA polymerase I subunit D)
- TMSB4X (thymosin beta 4 X-linked)

Weak evidence from PAR-CLIP, PMID 22100165 (4):
LRRC58, RNF152, RMND5A, PACSIN2

Weak evidence from PAR-CLIP, PMID 23446348 (5):
CD164 ELOVL5 KLHL15 LMLN SBNO1

Weak evidence from PAR-CLIP, PMID 23592263 (13):
- COASY (Coenzyme A synthase)
- PPP1R15B (protein phosphatase 1 regulatory subunit 15B)
- GSE1 (Gse1 coiled-coil protein)
- PNRC1 (proline rich nuclear receptor coactivator 1)
- MFF (mitochondrial fission factor)
- ENPP5 (ectonucleotide pyrophosphatase/phosphodiesterase family member 5)
- RREB1 (ras responsive element binding protein 1)
- ZWINT (ZW10 interacting kinetochore protein)
- VGLL4 (vestigial like family member 4)
- IFITM1 (interferon induced transmembrane protein 1)
- RAB5B (RAB5B, member RAS oncogene family)
- POFUT1 (protein O-fucosyltransferase 1)
- RBM14 (RNA binding motif protein 14)

Weak evidence from PAR-CLIP, PMID 24398324 (3):
BAG4, RPS21, E2F6

Weak evidence from PAR-CLIP, PMID 26701625 (5):
- GIGYF1 (GRB10 interacting GYF protein 1)
- GPR107 (G protein-coupled receptor 107)
- HMGB1 (high mobility group box 1)
- MARCHF9 (membrane associated ring-CH-type finger 9)
- ZFP36L1 (ZFP36 like 1 zinc finger CCCH-type)

Weak evidence from PAR-CLIP, PMID 27292025 (3):
KCTD21, MRRF, PLA2G4A
